MNXR206071: reaction in the MetaNetX namespace

Reaction: (6R)-5,10-methylene-5,6,7,8-tetrahydrofolate + 3 H(+) + NADPH = 5-methyltetrahydrofolic acid + NADP(+)
Mass and charge balanced.
Compounds:
- (6R)-5,10-methylene-5,6,7,8-tetrahydrofolate (MNXM1102150; chebi:15636), C20H21N7O6, charge -2, SMILES NC1=NC2=C(C(=O)N1)N1CN(C3=CC=C(C(=O)N[C@@H](CCC(=O)[O-])C(=O)[O-])C=C3)C[C@H]1CN2
- H(+) (MNXM1; mnx:PROTON), H, charge 1, SMILES [H+]
- NADPH (MNXM738702; chebi:57783), C21H26N7O17P3, charge -4, SMILES NC(=O)C1=CN([C@@H]2O[C@H](COP(=O)([O-])OP(=O)([O-])OC[C@H]3O[C@@H](N4C=NC5=C4N=CN=C5N)[C@H](OP(=O)([O-])[O-])[C@@H]3O)[C@@H](O)[C@H]2O)C=CC1
- 5-methyltetrahydrofolic acid (MNXM1363962; chebi:15641), C20H25N7O6, charge 0, SMILES CN1C2=C(N=C(N)NC2=O)NCC1CNC1=CC=C(C(=O)N[C@@H](CCC(=O)O)C(=O)O)C=C1
- NADP(+) (MNXM5; chebi:58349), C21H25N7O17P3, charge -3, SMILES NC(=O)C1=CC=C[N+]([C@@H]2O[C@H](COP(=O)([O-])OP(=O)([O-])OC[C@H]3O[C@@H](N4C=NC5=C4N=CN=C5N)[C@H](OP(=O)([O-])[O-])[C@@H]3O)[C@@H](O)[C@H]2O)=C1

The same reaction in each source database:
- VMH METFR: Nicotinamide adenine dinucleotide phosphate + 5-Methyltetrahydrofolate => Nicotinamide adenine dinucleotide phosphate - reduced + 2 h + 5,10-Methylenetetrahydrofolate
- VMH MTHFR3: 2 h + Nicotinamide adenine dinucleotide phosphate - reduced + 5,10-Methylenetetrahydrofolate => Nicotinamide adenine dinucleotide phosphate + 5-Methyltetrahydrofolate
